Organism: Homo sapiens
Source: CollecTRI2
Regulator class: candidate transcription cofactor
Content: signed links from curated resources and from text mining of abstracts (ExTRI2); counts in brackets are statements of an increase or a decrease

Repressed targets (2):
- RB1 (RB transcriptional corepressor 1): ExTRI2; PMID 35256595
- TP53 (tumor protein p53): ExTRI2; PMID 35256595

Targets with no sign in the literature, given a positive sign by the database's default rules (3):
- CHD5 (chromodomain helicase DNA binding protein 5): ExTRI2; PMID 26797129
- ETF1 (eukaryotic translation termination factor 1): ExTRI2; PMID 26797129
- NUTM1 (NUT midline carcinoma family member 1): ExTRI2; PMID 26797129

Regulator: N6AMT1 (HemK methyltransferase 2, ETF1 glutamine and histone H4 lysine)
